Organism: Homo sapiens
Source: miRTarBase
Content: experimentally tested microRNA to target interactions; genes are those of the organism named

Repressed targets with strong evidence (43):
- CRKL (CRK like proto-oncogene, adaptor protein): Luciferase reporter assay, qRT-PCR, Western blot; Luciferase reporter assay; PMID 26079153, 26728244
- IL4 (interleukin 4): Immunohistochemistry, Luciferase reporter assay, qRT-PCR, Western blot; PMID 27895317
- ELMO2 (engulfment and cell motility 2): Reporter assay; PMID 20005803
- TIMP2 (TIMP metallopeptidase inhibitor 2): Luciferase reporter assay, Western blot (site UGUCAUAAU); PMID 24866238
- MYC (MYC proto-oncogene, bHLH transcription factor): Reporter assay;Western blot;Other; PMID 21684154
- PTEN (phosphatase and tensin homolog): Luciferase reporter assay, Western blot (site CUGUCAUAA); PMID 24866238
- DLC1 (DLC1 Rho GTPase activating protein): Luciferase reporter assay, qRT-PCR, Western blot; PMID 27602157
- HIF1A (hypoxia inducible factor 1 subunit alpha): qRT-PCR, Western blot (site ugccaAAAUGGUCuGUCAUaau); Luciferase reporter assay, Western blotting, qRT-PCR; PMID 25550463, 31903105
- RIN2 (Ras and Rab interactor 2): Reporter assay; PMID 20005803
- SHC1 (SHC adaptor protein 1): Reporter assay; PMID 20005803
- BAP1 (BRCA1 associated deubiquitinase 1): Reporter assay; PMID 20005803
- WDR37 (WD repeat domain 37): Reporter assay; PMID 20005803
- SP1 (Sp1 transcription factor): Luciferase reporter assay, Western blot; PMID 27698878
- DNMT1 (DNA methyltransferase 1): ChIP-seq, qRT-PCR, Western blot; PMID 25595591
- MALAT1 (metastasis associated lung adenocarcinoma transcript 1): Luciferase reporter assay, qRT-PCR; PMID 26461224
- WASF3 (WASP family member 3): Luciferase reporter assay; PMID 19801681
- SEPTIN7 (septin 7): Reporter assay; PMID 20005803
- VEGFA (vascular endothelial growth factor A): Luciferase reporter assay; PMID 26647818
- HOXB5 (homeobox B5): Reporter assay; PMID 20005803
- MYB (MYB proto-oncogene, transcription factor): Luciferase reporter assay, Western blot; PMID 22101269
- BCL2 (BCL2 apoptosis regulator): Luciferase reporter assay, qRT-PCR, Western blot; Luciferase reporter assay, qRT-PCR, Western blot (site 5'ACGAGGUGUGACUAACUAUGCAA3'); PMID 21993663, 26513239
- VAC14 (VAC14 component of PIKFYVE complex): Reporter assay; PMID 20005803
- BAG5 (BAG cochaperone 5): Luciferase reporter assay, Western blotting, qRT-PCR; PMID 33283947
- KLHL20 (kelch like family member 20): Reporter assay; PMID 20005803
- ZEB1 (zinc finger E-box binding homeobox 1): Luciferase reporter assay; Immunohistochemistry, Luciferase reporter assay, qRT-PCR, Western blot; Luciferase reporter assay, qRT-PCR, Western blot (site 5'AUGCUAAAUCCGCUUCAGUAUUU3'); Luciferase reporter assay, qRT-PCR, intrarenal expression, Other, Reporter assay, Immunohistochemistry, Western blot; PMID 19854497, 18829540, 22247255, 26472725, 20130964, 18376396, 32306838
- OSTF1 (osteoclast stimulating factor 1): Luciferase reporter assay (site gauuaugauccuuucgguucgcc); PMID 22940129
- SOX2 (SRY-box transcription factor 2): Luciferase reporter assay, qRT-PCR, Western blot (site CAAGCAACUUUUGUACAGUAUUU, CAAGCAACUUUUGUAGACUUAUU); Luciferase reporter assay, Western blotting, qRT-PCR, Immunoprecipitaion (IP) (site CAAGCAACUUUUGUACAGUAUUU); PMID 23111103, 36913084
- BRMS1 (BRMS1 transcriptional repressor and anoikis regulator): Luciferase reporter assay, Western blotting; PMID 34096224
- PTPRD (protein tyrosine phosphatase receptor type D): Reporter assay; PMID 20005803
- RBBP4 (RB binding protein 4, chromatin remodeling factor): ChIP-seq, Flow, Immunohistochemistry, In situ hybridization, Luciferase reporter assay, Microarray, qRT-PCR, Western blot (site UUUAAGCAGGUCAGCCAGUAUUU, UUUAAGCAGGUCAGCGACAUAUU); PMID 24572141
- RERE (arginine-glutamic acid dipeptide repeats): Luciferase reporter assay (site CACAUAGUAGUGUU, CUGGAGUUAAGACAGGUGUUGG); PMID 17923093
- RASSF2 (Ras association domain family member 2): Reporter assay; PMID 20005803
- ONECUT2 (one cut homeobox 2): Luciferase reporter assay, Western blot, qRT-PCR; PMID 24402783
- KLF11 (KLF transcription factor 11): Reporter assay; PMID 20005803
- EZH2 (enhancer of zeste 2 polycomb repressive complex 2 subunit): ChIP-seq, qRT-PCR, Western blot; PMID 25595591
- FSCN1 (fascin actin-bundling protein 1): Immunohistochemistry, Luciferase reporter assay, qRT-PCR, Western blot; PMID 27042104
- ERBIN (erbb2 interacting protein): Reporter assay; Other, Reporter assay; PMID 20005803
- RASSF8 (Ras association domain family member 8): Luciferase reporter assay, Western blot (site UGUCAUAA); PMID 24866238
- AKT1 (AKT serine/threonine kinase 1): Luciferase reporter assay, Western blotting, qRT-PCR; PMID 31814979
- ZFPM2 (zinc finger protein, FOG family member 2): Luciferase reporter assay, Western blot, Reporter assay (site UUUAUUUUACCAGCAGUAUUC, CAAAAUUACUGGAAGCAGUAUUG); PMID 20005803
- ZEB2 (zinc finger E-box binding homeobox 2): Luciferase reporter assay, qRT-PCR; Luciferase reporter assay; Luciferase reporter assay, qRT-PCR, Western blot (site 5'UUGAAGCACCCAUGUCAGUAUUA3'); Luciferase reporter assay, qRT-PCR, intrarenal expression, Other, Western blot; PMID 18411277, 19854497, 18829540, 26472725, 20130964, 18376396
- TCF7L1 (transcription factor 7 like 1): Reporter assay; PMID 20005803
- XIAP (X-linked inhibitor of apoptosis): Luciferase reporter assay, qRT-PCR, Western blot; PMID 21993663

Weak evidence from HITS-CLIP, PMID 19536157 (3):
NGRN, IRS1, PABPC1

Weak evidence from HITS-CLIP, PMID 23313552 (4):
MTDH, SEC24A, STX16, TMEM70

Weak evidence from HITS-CLIP, PMID 23824327 (5):
FAM216B, IGF2, INO80D, PPM1H, PTPN4

Weak evidence from HITS-CLIP, PMID 27418678 (1):
- C21orf91 (chromosome 21 open reading frame 91)

Weak evidence from Microarray, PMID 19569050 (1):
- EP300 (EP300 lysine acetyltransferase)

Weak evidence from PAR-CLIP, PMID 20371350 (9):
- ABT1 (activator of basal transcription 1)
- ARPC3 (actin related protein 2/3 complex subunit 3)
- BBX (BBX high mobility group box domain containing)
- CDKN1B (cyclin dependent kinase inhibitor 1B)
- MLLT10 (MLLT10 histone lysine methyltransferase DOT1L cofactor)
- NUFIP2 (nuclear FMR1 interacting protein 2)
- PSD3 (pleckstrin and Sec7 domain containing 3)
- SHOC2 (SHOC2 leucine rich repeat scaffold protein)
- YEATS4 (YEATS domain containing 4)

Weak evidence from PAR-CLIP, PMID 21572407 (9):
GATA6, CRLF3, PMAIP1, FRS2, ATP5MC3, PDPK1, CDCA4, CAMSAP2, BLTP3A

Weak evidence from PAR-CLIP, PMID 22012620 (13):
UNC119B, TXNDC16, TMEM119, MAPK7, TRIM56, TAF1D, PAK2, PARD6B, C6orf47, ERMP1, NLGN4X, SHCBP1, CLPB

Weak evidence from PAR-CLIP, PMID 22100165 (6):
N4BP2, ACSL4, ZNF621, CACNG8, CDC14B, PHF14

Weak evidence from PAR-CLIP, PMID 22291592 (1):
- CYP1A1 (cytochrome P450 family 1 subfamily A member 1)

Weak evidence from PAR-CLIP, PMID 23446348 (7):
DDIT4, GPATCH8, KLHL42, LMNB1, TCF7L2, TUBB2A, ZFHX4

Weak evidence from PAR-CLIP, PMID 23592263 (7):
FKBP5, SEC23A, MALT1, ANKRD33B, KIF13A, M6PR, DENND5B

Weak evidence from PAR-CLIP, PMID 24398324 (26):
ABI2, AVPR1A, BAG4, CAB39, CASP2, CCNT2, CELF1, CLEC2D, DNAJB6, DNAJB9, ELOC, GPX8, JUN, KRAS, NCOA2, NRBP1, PLCG1, PRRG4, QKI, SERPINH1, TBK1, TJAP1, TP53INP1, TPD52L1, UBE2D1,
ZMAT3

Weak evidence from PAR-CLIP, PMID 26701625 (12):
ARHGDIA, DCBLD2, ERRFI1, GOT1, MKNK2, PKD1, PPP1R18, RTL8C, SESN1, SHOX2, TUBB, WNT16

Weak evidence from PAR-CLIP, PMID 27292025 (7):
- RAP2C (RAP2C, member of RAS oncogene family)
- MAMLD1 (mastermind like domain containing 1)
- OSTM1 (osteoclastogenesis associated transmembrane protein 1)
- ATP6V1E1 (ATPase H+ transporting V1 subunit E1)
- BCL2L11 (BCL2 like 11)
- SECISBP2L (SECIS binding protein 2 like)
- MBD5 (methyl-CpG binding domain protein 5)

microRNA: hsa-miR-429
